Reaction: CO2 (MNXM13) + 5-aminolevulinate (MNXM405) = 2-amino-3-oxoadipic acid (MNXM6691)
Mass and charge balanced.
Compounds:
- CO2 (MNXM13; chebi:16526), CO2, charge 0, SMILES O=C=O
- 5-aminolevulinate (MNXM405; chebi:356416), C5H9NO3, charge 0, SMILES [NH3+]CC(=O)CCC(=O)[O-]
- 2-amino-3-oxoadipic acid (MNXM6691; chebi:28095), C6H9NO5, charge 0, SMILES NC(C(=O)O)C(=O)CCC(=O)O

The same reaction in each source database:
- BiGG: 5-Amino-4-oxopentanoate + CO2 CO2 = H+ + 2-Amino-3-Oxoadipate
- ModelSEED: H+ + 2-Amino-3-oxoadipate = CO2 + 5-Aminolevulinate
- VMH: h + 2-Amino-3-oxoadipate => Carbon dioxide + 5-Amino-4-oxopentanoate

Names: Succinyl Coenzyme A:Glycine C-Succinyl-Transferase (Decarboxylating); Succinyl-CoA:glycine C-succinyl-transferase(decarboxylating); 5-aminolevulinate synthase
EC numbers: 2.3.1.37 (5-aminolevulinate synthase)
Source identifiers: BiGG r0517, ModelSEED rxn01627, VMH r0517
MetaNetX MNXR134309
